Pathway figure: LncRNA AC020978 facilitates non–small cell lung cancer progression by interacting with malate dehydrogenase 2 and activating the AKT pathway
Paper: LncRNA AC020978 facilitates non–small cell lung cancer progression by interacting with malate dehydrogenase 2 and activating the AKT pathway. Fei Xu, et al. Cancer Sci. 2021 Nov;112(11):4501-4514. PMC8586664, F8

Caption: Proposed model illustrating the protective function of AC020978‐mediated metastasis in non–small cell lung cancer (NSCLC)
